BMX: pathway-derived functional interactions
Reactome functional interaction network. Organism: Homo sapiens.

- BMX acts on [catalysis] RUFY1.
- BMX is acted on by [activation] ANGPT1, FYN, PTK2, SRC, TEK, YES1.
- BMX is acted on by [catalysis] CASP3.
- BMX is acted on by [expression control] HOXA9.